Pathway figure: Hypoxia-inducible transcription factor (HIF) pathway in clear cell renal cancer
Paper: Hypoxia, Hypoxia-inducible Transcription Factors, and Renal Cancer. Johannes Schödel, et al. Eur Urol. ;69(4):646-657. PMC5012644, F2
Automatic matches of the figure's words to Homo sapiens gene names (unchecked): ELOB, VHL, ELOC, PBRM1, BAP1, SETD2

Caption: The hypoxia-inducible transcription factor (HIF) pathway in clear cell renal cancer. In normal epithelial cells, ubiquitination of HIF-α by the E3 ubiquitin ligase leads to degradation via the 26 proteasome. In precancerous cells, defective tumor suppressor pVHL or elongin C results in stabilization of both HIF-α isoforms. Subsequent deletions of HIF-1α and/or chromatin-modifying enzymes as well as somatic mutations in HIF DNA-binding sites can affect the transcriptional program of HIF and eventually lead to a tumorigenic phenotype.eloB = elongin B; eloC = elongin C; HIF = hypoxia-inducible transcription factors; VHL = von Hippel-Lindau protein.
